Regulon: NorR regulon
Species: Azotobacter vinelandii AvOP
Database: RegPrecise 3
Biological process: Nitrosative stress response
Effector: Nitric oxide
Regulator family: Fis
Regulator locus tag: Avin_51080
Regulog: NorR - Pseudomonadaceae
Regulator type: Transcription factor
Regulation mode: activator (repressor)
Size: 2 genes in 2 operons
Method: comparative genomics reconstruction; positions are relative to the first gene's start codon

Regulated operons:
- norR. Sites: TGCAGTCGTTTCGACTACG at -54 (score 5); CGTTGTCAATAAGACTGCT at -29 (score 5); CGTTATCCGAATGACTACA at -10 (score 4.3). Genes: norR (Avin_51080): anaerobic nitric oxide reductase transcription regulator, Fis family.
- hmp. Sites: TGTAGTCATTCGGATAACG at -178 (score 4.3); AGCAGTCTTATTGACAACG at -159 (score 5); CGTAGTCGAAACGACTGCA at -134 (score 5). Genes: hmp (Avin_51090): Flavohemoprotein (Hemoglobin-like protein) (Flavohemoglobin) (Nitric oxide dioxygenase) (EC 1.14.12.17).
